LY 353381
Mus musculus, Comparative Toxicogenomics Database, MeSH C115121

LY 353381 results in increased expression of mRNA:
- Igf1 (PMID 10965916)

LY 353381 metabolite results in increased activity of protein:
- Nqo1 (PMID 17876041)

LY 353381 results in increased expression of protein:
- Pcna (PMID 10965916)

Interactions in context:
- ESR1 protein promotes the reaction [LY 353381 results in increased phosphorylation of and results in increased activity of IGF1R protein] (PMID 10965916)
- LY 353381 results in increased phosphorylation of and results in increased activity of IGF1R protein (PMID 10965916)
